APCS (amyloid P component, serum)
Signalling relations curated in SPIKE. Organism: Homo sapiens.

- Interacts with: CALU (IP) [PMID 16189514]; FCGR3A (IP) [PMID 16189514]; FCGR2B (IP) [PMID 16189514]; FCGR1A (IP) [PMID 16189514]